A human signalling or metabolic network element (an asterisk marks a variant)

## Definition
Ca2+ -> PTK2B -> SRC -> GRB2 -> SOS -> RAS -> RAF -> MEK -> ERK

## Steps
Step 1: Ca2+ (Calcium cation) activates PTK2B.
Step 2: PTK2B activates SRC.
Step 3: SRC activates GRB2.
Step 4: GRB2 activates SOS (SOS1, SOS2).
Step 5: SOS activates RAS (HRAS, KRAS, NRAS).
Step 6: RAS activates RAF (ARAF, BRAF, RAF1).
Step 7: RAF activates MEK (MAP2K1, MAP2K2).
Step 8: MEK activates ERK (MAPK1, MAPK3).

## Metabolites
  Calcium cation (C00076)

## Genes
  PTK2B; protein tyrosine kinase 2 beta (GeneID 2185)
  SRC; SRC proto-oncogene, non-receptor tyrosine kinase (GeneID 6714)
  GRB2; growth factor receptor bound protein 2 (GeneID 2885)
  SOS1; SOS Ras/Rac guanine nucleotide exchange factor 1 (GeneID 6654)
  SOS2; SOS Ras/Rho guanine nucleotide exchange factor 2 (GeneID 6655)
  HRAS; HRas proto-oncogene, GTPase (GeneID 3265)
  KRAS; KRAS proto-oncogene, GTPase (GeneID 3845)
  NRAS; NRAS proto-oncogene, GTPase (GeneID 4893)
  ARAF; A-Raf proto-oncogene, serine/threonine kinase (GeneID 369)
  BRAF; B-Raf proto-oncogene, serine/threonine kinase (GeneID 673)
  RAF1; Raf-1 proto-oncogene, serine/threonine kinase (GeneID 5894)
  MAP2K1; mitogen-activated protein kinase kinase 1 (GeneID 5604)
  MAP2K2; mitogen-activated protein kinase kinase 2 (GeneID 5605)
  MAPK1; mitogen-activated protein kinase 1 (GeneID 5594)
  MAPK3; mitogen-activated protein kinase 3 (GeneID 5595)

The network described above: Ca2+-PYK2-RAS-ERK signaling pathway
KEGG network element N00538, Homo sapiens
Type: Reference

## Network maps
  Hepatocellular carcinoma (nt06263)
  Hepatitis B virus (HBV) (nt06162)

## References
  Gudermann T and Roelle S. Calcium-dependent growth regulation of small cell lung cancer cells by neuropeptides. Endocr Relat Cancer 13:1069-84 (2006) doi:10.1677/erc.1.01302
  Fisar Z and Hroudova J. Intracellular signalling pathways and mood disorders. Folia Biol (Praha) 56:135-48 (2010)
